MNXR110244: R06434

Reaction: H(+) + dTDP-4-oxo-2,6-dideoxy-L-mannose + NADPH = dTDP-L-olivose + NADP(+)
Mass and charge balanced.
Compounds:
- H(+) (MNXM1; mnx:PROTON), H, charge 1, SMILES [H+]
- dTDP-4-oxo-2,6-dideoxy-L-mannose (MNXM2520; chebi:29724), C16H24N2O14P2, charge 0, SMILES CC1=CN([C@H]2C[C@H](O)[C@@H](COP(=O)(O)OP(=O)(O)O[C@@H]3C[C@H](O)C(=O)[C@H](C)O3)O2)C(=O)NC1=O
- NADPH (MNXM738702; chebi:57783), C21H26N7O17P3, charge -4, SMILES NC(=O)C1=CN([C@@H]2O[C@H](COP(=O)([O-])OP(=O)([O-])OC[C@H]3O[C@@H](N4C=NC5=C4N=CN=C5N)[C@H](OP(=O)([O-])[O-])[C@@H]3O)[C@@H](O)[C@H]2O)C=CC1
- dTDP-L-olivose (MNXM3985; chebi:29733), C16H26N2O14P2, charge 0, SMILES CC1=CN([C@H]2C[C@H](O)[C@@H](COP(=O)(O)OP(=O)(O)O[C@@H]3C[C@H](O)[C@@H](O)[C@H](C)O3)O2)C(=O)NC1=O
- NADP(+) (MNXM5; chebi:58349), C21H25N7O17P3, charge -3, SMILES NC(=O)C1=CC=C[N+]([C@@H]2O[C@H](COP(=O)([O-])OP(=O)([O-])OC[C@H]3O[C@@H](N4C=NC5=C4N=CN=C5N)[C@H](OP(=O)([O-])[O-])[C@@H]3O)[C@@H](O)[C@H]2O)=C1
EC numbers: 1.1.1; 1.1.1.-

The same reaction in each source database:
- KEGG R06434: dTDP-4-oxo-2,6-dideoxy-L-mannose + NADPH + H+ <=> dTDP-L-olivose + NADP+
- MetaCyc RXN-12929: dTDP-beta-L-olivose + NADP+ <= dTDP-4-dehydro-2,6-dideoxy-beta-L-galactose + NADPH + H+
- ModelSEED rxn04296 (R06434): NADPH + H+ + dTDP-4-oxo-2,6-dideoxy-L-mannose = NADP + dTDP-L-olivose
- ModelSEED rxn23254 (dTDP-4,6-dihydroxy-2-methyloxan-3-one 4-ketoreductase; RXN-12929.c): NADP + dTDP-L-olivose = NADPH + H+ + dTDP-4-dehydro-2,6-dideoxy-beta-L-galactose
